Effect of COVID-19 on NFKB and Neurological Manifestations of Disease
The Effect of COVID-19 on NF-κB and Neurological Manifestations of Disease. Don A. Davies, et al. Mol Neurobiol. 2021;58(8):4178-4187. PMC8169418, F1

COVID infection and NF-κB signaling. This putative pathway suggests that coronaviruses are able to cause inflammation in human brain through nuclear factor kappa B (NF-κB)-dependent signaling. Binding of viral SARS-CoV to its receptors, such as CD147, angiotensin-converting enzyme 2 (ACE2), and the help of the transmembrane serine protease 2 (TMPRSS2), allows SARS-CoV to enter into host cells through cleaving/activating of viral envelope glycoproteins. Within the endosomes, viral single-stranded RNA virus activates the Toll-like receptors (TLRs), such as TLR3, TLR4, and TLR7/8. These receptors activate IKK which results in phosphorylation of the cytoplasmic inhibitor factor IκBα, which in turn leads to phosphorylation of IκBα, and subsequent degradation. As a result, NF-κB p50 and p65 are released from IκBα and translocate from the cytoplasm into the nucleus to induce transcription of various genes coding for pro-inflammatory proteins such as cytokines and chemokines. Activated NF-κB is associated with a variety of cytokine receptor- and TLR-mediated signal cascades, including binding of TNFα or IL-1 to their receptors. Excessive NF-κB activation triggers production of pro-inflammatory cytokines and a chemokine storm. T cells such as CD4 and CD8 are then activated at the site of infection by cytokines and a chemokine storm and promote further inflammation. Additionally, dendritic cells trigger adaptive immunity. This figure was developed using the BioRender online software tool

Candidate Homo sapiens genes, from OCR of the figure and alias matching: TLR3, TLR7, TMPRSS2, ACE2
Candidate Mus musculus genes, from OCR of the figure and alias matching: Tlr3, Tlr7, Tmprss2, Ace2, Tlr4
